IRF2BP2: pathway-derived functional interactions
Reactome functional interaction network. Organism: Homo sapiens.

- IRF2BP2 is acted on by [expression control] EP300, FOS, FOXA1, FOXA2, GATA1, GATA2, HNF4A, JUND, MAFF, MAFK, RAD21, STAT3, TCF7L2, TRIM28.